Possible Homo sapiens genes, matched automatically to the figure's text: NPS, CD74, CEBPB

Caption: Schematic illustration of MDSPL NPs for targeted delivery of Lut to CD74+ macrophages in OA treatment. i) The DS‐PLGA NPs were engineered to encapsulate Lut and surface‐modified with MIF‐mimetic peptide sequences to target CD74+ macrophages. ii) MDSPL was administered via IA injection into the OA joint of mouse induced by DMM surgery. iii) The MIF‐mimetic peptides on MDSPL surface specifically recognize and bind to CD74 receptors highly expressed on CD74+ macrophages, facilitating efficient cellular internalization through CD74‐mediated endocytosis. ix) Following cellular internalization, the elevated ROS levels in inflammatory macrophages trigger the cleavage of diselenide bonds, leading to Lut release. The released Lut binds to the intracellular domain of CD74, subsequently downregulating CD74 expression. This downregulation reduces CEBPB levels and disrupts its interaction with P65, thereby inhibiting P65 nuclear translocation and NF‐κB pathway activation. The suppression of this inflammatory cascade ultimately attenuates macrophage‐mediated inflammation and ameliorates OA progression
Paper: Targeted Inhibition of CD74+ Macrophages by Luteolin via CEBPB/P65 Signaling Ameliorates Osteoarthritis Progression. Rui Peng, et al. Adv Sci (Weinh). 2026 Feb;13(7). PMC12866766, F9
Pathway figure: MDSPL NPs for targeted delivery of Lut to CD74+ macrophages in OA treatment
